A KEGG ortholog group

[Pathways]
* MAPK signaling pathway (map04010)
* Cardiac muscle contraction (map04260)
* Adrenergic signaling in cardiomyocytes (map04261)
* Oxytocin signaling pathway (map04921)
* Hypertrophic cardiomyopathy (map05410)
* Arrhythmogenic right ventricular cardiomyopathy (map05412)
* Dilated cardiomyopathy (map05414)

[Functional classification]
* KEGG Orthology (KO) > Brite Hierarchies > Protein families: signaling and cellular processes > Ion channels
* Ion channels > Voltage-gated cation channels > Calcium channel, voltage-gated (Cav)

This ortholog is voltage-dependent calcium channel gamma-4.
KEGG ortholog K04869
Symbol: CACNG4

[Genes in model organisms]
* Homo sapiens (human): CACNG4
* Mus musculus (house mouse): Cacng4
* Rattus norvegicus (rat): Cacng4
* Danio rerio (zebrafish): cacng4b, cacng4a

[Cross-references]
* GO: 0005245
* TC: 8.A.16.2.3

[References]
* Kato AS et al. Hippocampal AMPA receptor gating controlled by both TARP and cornichon proteins. Neuron 68:1082-96 (2010) doi:10.1016/j.neuron.2010.11.026
